TWIST1 (twist family bHLH transcription factor 1)
Homo sapiens, CollecTRI2

Regulator class: DNA-binding transcription factor
Content: signed links from curated resources and from text mining of abstracts (ExTRI2); counts in brackets are statements of an increase or a decrease

Activated targets (192):
- TGFBR2: ExTRI2; PMID 28915063
- FN1: ExTRI2, TRRUST, SIGNOR (11 up, 0 down); PMID 20646316, 36775967, 17512904, 28987542, 32453601, 21123622, 26174737
- HIF1A: ExTRI2; PMID 32453601
- E2F1: ExTRI2; PMID 26013710
- CD34: ExTRI2; PMID 33713497
- RAC1: ExTRI2 (3 up, 0 down); PMID 23454123, 22407364, 26257063
- CXCL12: ExTRI2, CytReg (12 up, 4 down); PMID 26718114, 29620151, 28179498, 35088886, 25368021, 30611739
- ARG1: ExTRI2; PMID 35182235
- GPC3: ExTRI2; PMID 30046595
- PECAM1: ExTRI2; PMID 18519689
- DKK1: ExTRI2, TRRUST, NTNU Curated (2 up, 0 down); PMID 18453541, 23028063
- STAT3: ExTRI2; PMID 27160903
- TNC (tenascin C): ExTRI2 (2 up, 0 down); PMID 30069061, 35411238
- PALLD: ExTRI2; PMID 26973246
- CD274: ExTRI2; PMID 29634978
- RAP1B: ExTRI2; PMID 31877303
- LRIG1: ExTRI2; PMID 33713497
- EPHA4: ExTRI2, GEREDB (2 up, 0 down); PMID 19201948
- MME: ExTRI2 (5 up, 0 down); PMID 24895167, 29480568
- VEGFD: ExTRI2; PMID 19276370
- SIAH2: ExTRI2 (3 up, 0 down); PMID 27048589
- SNAI1: ExTRI2, NTNU Curated (4 up, 5 down); PMID 23424071, 27438288, 19414595, 32453601, 21317430
- GCM1: ExTRI2; PMID 26992674
- LEFTY2: ExTRI2; PMID 21914771
- IL1B: ExTRI2; PMID 25663706
- MFAP2: ExTRI2 (3 up, 0 down); PMID 37428562
- MRC1: ExTRI2; PMID 35182235
- AKT1: ExTRI2 (6 up, 1 down); PMID 28982309, 27876874, 28901319, 20071663, 30993382, 27494849, 33040790
- ZYX: ExTRI2; PMID 19439447
- GLI1: ExTRI2, DoRothEA_A (2 up, 0 down); PMID 11948912
- IGF1: ExTRI2; PMID 32974352
- FAS: ExTRI2; PMID 21914771
- ALX3: ExTRI2, NTNU Curated (2 up, 0 down); PMID 23181698, 12124942
- MYC (MYC proto-oncogene, bHLH transcription factor): ExTRI2 (5 up, 0 down); PMID 32974352, 25378227, 37680145, 34775571
- L1CAM: ExTRI2 (2 up, 0 down); PMID 27876874
- ALCAM: ExTRI2; PMID 27494849
- CEMIP (cell migration inducing hyaluronidase 1): ExTRI2; PMID 22970280
- PDGFB: ExTRI2 (3 up, 0 down); PMID 36203755, 32371931
- TCF4: ExTRI2; PMID 32974352
- SNAI2: ExTRI2, SIGNOR (6 up, 0 down); PMID 20646316, 21199805, 32453601, 20713713, 27524420
- YBX1: ExTRI2, TRRUST, NTNU Curated (9 up, 4 down); PMID 21876555, 19318582, 18504427, 21083641, 26055210, 18172301, 20491776, 23775496 and 3 more
- MIR199A2: ExTRI2 (3 up, 0 down); PMID 32499481
- C3: ExTRI2; PMID 26718342, 28569420
- HOXA9: ExTRI2, NTNU Curated (3 up, 0 down); PMID 23982216, 28484075
- ZEB1 (zinc finger E-box binding homeobox 1): ExTRI2, NTNU Curated (5 up, 0 down); PMID 21317430, 21478908, 27105506, 23928229, 21593765
- DNM3: ExTRI2, TRRUST (3 up, 0 down); PMID 18033314, 15885504, 19029138
- CXCL8: ExTRI2, CytReg (10 up, 1 down); PMID 28283022, 22891766, 16014704, 23845905
- ALX4: ExTRI2; PMID 12124942
- CTNNB1 (catenin beta 1): ExTRI2 (4 up, 5 down); PMID 25399738, 23280703, 22331730, 27524420, 25378227, 29441907, 32974352, 27494849 and 1 more
- MIR10B: ExTRI2 (12 up, 0 down); PMID 22020939, 17898713, 25597482, 25426550, 32265096, 22293682, 20843787, 24619707 and 2 more
- COL1A2: ExTRI2, NTNU Curated (3 up, 0 down); PMID 11169739, 35242497
- ANGPT2: ExTRI2; PMID 18519689
- SLIT2: ExTRI2; PMID 34660572
- NANOG: ExTRI2; PMID 36474162, 35195687
- VEGFC: ExTRI2 (2 up, 0 down); PMID 22441818
- MMP2: ExTRI2, TRRUST, SIGNOR, GEREDB, DoRothEA_A (19 up, 0 down); PMID 20646316, 18353304, 29499931, 18442194, 30556860, 32194916, 23935727, 24413082 and 6 more
- CDH11: ExTRI2, GEREDB (2 up, 0 down); PMID 18353304, 22242143, 36050483
- NUP62: ExTRI2; PMID 24927592
- PDPN: ExTRI2; PMID 23928229
- MSI1: ExTRI2; PMID 36553636
- TBX20: ExTRI2, GEREDB, NTNU Curated (3 up, 0 down); PMID 18353304, 20804746, 22242143
- TYMP: ExTRI2; PMID 30674871
- MAGEA4: ExTRI2 (3 up, 0 down); PMID 27533647
- JUN: ExTRI2 (2 up, 0 down); PMID 25378227
- MAPK1: TRRUST; PMID 23222305
- FGF4: ExTRI2; PMID 12142027
- RECK: ExTRI2; PMID 20154725
- BRAF: ExTRI2; PMID 36181299
- CD44: ExTRI2, TRRUST, SIGNOR (10 up, 0 down); PMID 17487558, 36474162, 27494849, 29187870, 31308076, 21284870, 20019840
- MMP9: ExTRI2 (8 up, 0 down); PMID 32194916, 22498918, 23935727, 32595631, 30981764, 21971638, 30556860, 23845905 and 4 more
- ALDH1A1: ExTRI2 (2 up, 0 down); PMID 31308076, 21284870
- PTK2: ExTRI2; PMID 26342198
- LGR5: ExTRI2; PMID 33713497
- ICAM1: ExTRI2, TRRUST, SIGNOR (3 up, 0 down); PMID 17487558
- VEGFA: ExTRI2, GEREDB, DoRothEA_A (13 up, 0 down); PMID 19272800, 37031603, 16322226, 30981764, 30154425, 24469992, 32974352, 28488542 and 3 more
- MMP13: ExTRI2 (3 up, 1 down); PMID 31315922, 32595631, 21503964
- IGFBP1: ExTRI2; PMID 21914771
- FNDC1: ExTRI2; PMID 37670789
- HAS2: ExTRI2 (2 up, 0 down); PMID 31340905, 32774770
- TBX21: ExTRI2; PMID 22685315
- PPARG: ExTRI2 (2 up, 2 down); PMID 27825360, 25128964, 37996425, 37569456
- S100A4: ExTRI2; PMID 21854747
- IL10: ExTRI2; PMID 35182235
- POU5F1: ExTRI2 (3 up, 0 down); PMID 29299035, 26418365
- ROR1: ExTRI2 (4 up, 0 down); PMID 29774072, 33500710
- PTHLH: ExTRI2 (7 up, 0 down); PMID 35406121, 36854496, 35897813
- ABCG2: ExTRI2; PMID 26122848, 32679188
- HSH2D: ExTRI2; PMID 12124942
- FAP: ExTRI2, SIGNOR (3 up, 0 down); PMID 20646316, 37862167
- MMP16: ExTRI2; PMID 25399738, 30816208
- HOTTIP: ExTRI2; PMID 28484075
- EIF4EBP1: ExTRI2; PMID 26360779
- ATM (ATM serine/threonine kinase): ExTRI2, TRRUST, SIGNOR (4 up, 0 down); PMID 19051271
- IL33: ExTRI2 (2 up, 0 down); PMID 36481410
- DDR2: ExTRI2 (5 up, 0 down); PMID 27546376, 34065317, 29348456, 33603168
- SLC2A12: ExTRI2; PMID 34791627
- NR3C2 (nuclear receptor subfamily 3 group C member 2): ExTRI2; PMID 35182235
- AR: ExTRI2, GEREDB, NTNU Curated; PMID 19802001, 22177207
- FOS: ExTRI2, TRRUST, SIGNOR, DoRothEA_A (5 up, 0 down); PMID 19051271, 21971638
- TEK: ExTRI2 (4 up, 0 down); PMID 27281171, 24023872
- AXIN2: ExTRI2; PMID 36123378
- MDM2: ExTRI2, DoRothEA_A; PMID 26416355, 33039292
- PRKDC (protein kinase, DNA-activated, catalytic subunit): ExTRI2 (2 up, 0 down); PMID 28261334
- MMP1: ExTRI2, TRRUST (2 up, 0 down); PMID 23222305, 30981764, 18519689
- SEMA3C: ExTRI2; PMID 22242143, 33420365
- CUL2: ExTRI2; PMID 29844124
- JAG1: ExTRI2 (2 up, 0 down); PMID 20727876, 25146389
- FOXO1: ExTRI2 (2 up, 0 down); PMID 21914771
- SPARC: ExTRI2; PMID 26481505
- HDAC1: ExTRI2; PMID 31028123
- PCOLCE (procollagen C-endopeptidase enhancer): ExTRI2 (2 up, 0 down); PMID 27546376, 31285765
- MSX2: ExTRI2 (2 up, 0 down); PMID 32974352, 19609939
- ADAM12 (ADAM metallopeptidase domain 12): ExTRI2 (2 up, 0 down); PMID 28468988
- CXCL14: ExTRI2; PMID 21854747
- PGP: ExTRI2 (2 up, 1 down); PMID 26782761, 22245869, 24805866
- LEF1: ExTRI2; PMID 30411085
- ENO1: ExTRI2; PMID 31705846
- WNT5A: ExTRI2 (4 up, 1 down); PMID 24525235, 29441907, 37767575
- SLC2A3: ExTRI2; PMID 34791627
- ACTA1: ExTRI2; PMID 38075199
- NEDD9: ExTRI2; PMID 22407364
- NFKBIA: ExTRI2; PMID 29441907
- FOXP3: ExTRI2; PMID 33108472
- TNF: ExTRI2, CytReg, NTNU Curated (7 up, 4 down); PMID 20007935, 16831897, 11854168, 34369383, 18663125, 25663706
- LGR6: ExTRI2; PMID 33713497
- CDH5: ExTRI2, NTNU Curated (5 up, 7 down); PMID 19046938, 19957372, 27234159, 29130522, 38164156, 28599281, 28533522, 30087438 and 1 more
- LAMC2: ExTRI2; PMID 30797819
- PWAR1: ExTRI2; PMID 27094683
- DPPA2: ExTRI2; PMID 36553636
- PRRX1: ExTRI2; PMID 30069061
- PKM: ExTRI2; PMID 31705846
- KLF4: ExTRI2; PMID 36553636
- SLC2A1: ExTRI2 (2 up, 0 down); PMID 31705846, 34791627
- PDGFRA: ExTRI2 (2 up, 0 down); PMID 21397860, 31540485
- MIR373: ExTRI2; PMID 26196741
- CCL2 (C-C motif chemokine ligand 2): ExTRI2, CytReg (9 up, 4 down); PMID 20007935, 34782718, 29934505, 23329645, 34369383, 20943789, 26115637, 23585426
- DOCK3: ExTRI2; PMID 22407364
- FOXM1: ExTRI2, NTNU Curated (5 up, 0 down); PMID 24204899
- CSF1: ExTRI2; PMID 33466385
- CCNE1: ExTRI2; PMID 26013710
- POSTN: ExTRI2, GEREDB, NTNU Curated (8 up, 1 down); PMID 18353304, 20804746, 12210745, 15922993, 31540485, 24747072, 33039561, 26021267 and 1 more
- FGFR2: ExTRI2, GEREDB, NTNU Curated (12 up, 2 down); PMID 20564211, 15829502, 22972545, 25561797, 24971743, 11330859, 10751173, 11277075 and 1 more
- CXCL1: ExTRI2; PMID 18519689
- ARG2: ExTRI2; PMID 31202462
- CXCL11: ExTRI2; PMID 28488542
- COL1A1: ExTRI2; PMID 38075199
- TET1: ExTRI2 (2 up, 0 down); PMID 28220902
- CLU: ExTRI2, NTNU Curated (5 up, 0 down); PMID 22896337, 24491388
- CTPS1: ExTRI2, TRRUST, SIGNOR (4 up, 0 down); PMID 19051271
- KDR: ExTRI2 (4 up, 2 down); PMID 36254231, 25414194, 33764901, 32234721, 18519689
- GPHA2: ExTRI2; PMID 36775967
- FOXC1: ExTRI2; PMID 22991501
- ABCB1: ExTRI2 (12 up, 1 down); PMID 22986993, 33948561, 30066890, 28881781, 22245869, 29399166, 7715946, 34700228 and 3 more
- IL2RA: ExTRI2; PMID 20071663
- AKT2: ExTRI2, TRRUST, NTNU Curated, DoRothEA_A (13 up, 0 down); PMID 21876555, 22982861, 17332325, 18353781, 18281467, 20071663
- PTX3: ExTRI2 (2 up, 0 down); PMID 35438530
- PAQR3: ExTRI2; PMID 26905590
- GAS6: ExTRI2 (2 up, 0 down); PMID 27876874
- EPHA2: ExTRI2; PMID 35843065
- FMOD: ExTRI2; PMID 21914771
- VDR: ExTRI2; PMID 19502595
- FOXC2: ExTRI2 (2 up, 0 down); PMID 20713713, 17537911
- BCL2: ExTRI2, TRRUST (2 up, 1 down); PMID 23095743, 28982309, 30548372, 36474162, 19954024
- ITGB1: ExTRI2, TRRUST, SIGNOR (5 up, 0 down); PMID 17487558, 26693891, 27524420, 26342198
- CCND1: ExTRI2 (4 up, 0 down); PMID 18442194, 22002117, 17662069
- GATA1: ExTRI2; PMID 25100001
- HGF: ExTRI2, SIGNOR (4 up, 0 down); PMID 20646316, 32974352
- MMP3: ExTRI2 (4 up, 0 down); PMID 28220902
- SNCG: ExTRI2 (4 up, 0 down); PMID 29795373
- IL6: ExTRI2, CytReg (5 up, 2 down); PMID 20007935, 32066880, 29308316, 25663706
- ITGA5: ExTRI2 (7 up, 0 down); PMID 32248791, 25600770, 27524420
- MAPK3: TRRUST; PMID 23222305
- CTDSP1: ExTRI2; PMID 26975371
- DNM3OS: ExTRI2 (2 up, 0 down); PMID 26972187, 29150601
- HK2: ExTRI2; PMID 31705846
- HDAC3: ExTRI2; PMID 31028123
- ABCC1: ExTRI2 (5 up, 0 down); PMID 28881781, 29399166, 20019840
- KRT40: ExTRI2; PMID 32974352
- LGALS3: ExTRI2 (2 up, 0 down); PMID 35182235
- NR2F1: ExTRI2, TRRUST, SIGNOR, DoRothEA_A (5 up, 0 down); PMID 19051271
- BMI1: ExTRI2, TRRUST, NTNU Curated (15 up, 0 down); PMID 21876555, 25009285, 20818389, 21919891, 26832848, 21883379, 21733352, 23889968 and 9 more
- GDF15: ExTRI2, TRRUST, SIGNOR (7 up, 0 down); PMID 19051271, 26018318
- CDH2: ExTRI2, TRRUST (36 up, 2 down); PMID 21796367, 22166980, 23873099, 21822911, 25313909, 31250947, 24765190, 24435707 and 31 more
- GATA2: ExTRI2; PMID 29296814
- RHOC: ExTRI2; PMID 20843787
- SOX2: ExTRI2 (7 up, 0 down); PMID 36474162, 34809669, 31308076, 36553636, 35195687
- VIM (vimentin): ExTRI2 (20 up, 0 down); PMID 29844124, 35477769, 23928229, 36474162, 23826359, 28627611, 26819207, 30973923 and 11 more
- MMP14: ExTRI2 (2 up, 0 down); PMID 29499931, 22679501
- FGF10: ExTRI2, NTNU Curated (4 up, 0 down); PMID 22972545, 26487719, 12142027
- MIR10A: ExTRI2; PMID 22983574, 37926194
- PDGFRB: ExTRI2 (3 up, 0 down); PMID 33845139, 21725138
- OGT: ExTRI2; PMID 37736724

Repressed targets (135):
- ACAN (aggrecan): ExTRI2, GEREDB (0 up, 4 down); PMID 16293629, 26501866
- ACOX1 (acyl-CoA oxidase 1): ExTRI2; PMID 35664054
- ADIPOQ (adiponectin, C1Q and collagen domain containing): ExTRI2 (0 up, 2 down); PMID 37996425
- AKR1C2 (aldo-keto reductase family 1 member C2): ExTRI2, TRRUST, SIGNOR (3 up, 1 down); PMID 19051271
- ALPP (alkaline phosphatase, placental): ExTRI2 (0 up, 3 down); PMID 29159326, 33070258, 16888803
- BAX (BCL2 associated X, apoptosis regulator): ExTRI2; PMID 36474162
- BCL2L11 (BCL2 like 11): ExTRI2 (0 up, 2 down); PMID 30171258, 25486906
- BDNF (brain derived neurotrophic factor): ExTRI2; PMID 29891550
- BGLAP (bone gamma-carboxyglutamate protein): ExTRI2, NTNU Curated (4 up, 3 down); PMID 11342579, 21866569, 12270142, 31341908, 15829502, 19609939
- BMP2 (bone morphogenetic protein 2): ExTRI2 (1 up, 1 down); PMID 30938209, 21931630
- BMPR2 (bone morphogenetic protein receptor type 2): ExTRI2 (0 up, 3 down); PMID 32692930
- BUB1 (BUB1 mitotic checkpoint serine/threonine kinase): ExTRI2; PMID 32337580
- BUB1B (BUB1 mitotic checkpoint serine/threonine kinase B): ExTRI2; PMID 32337580
- CACNA1B (calcium voltage-gated channel subunit alpha1 B): ExTRI2; PMID 33619534
- CADM1 (cell adhesion molecule 1): ExTRI2; PMID 30911007
- CASP3 (caspase 3): ExTRI2 (0 up, 2 down); PMID 31813126, 33455101
- CASP8 (caspase 8): ExTRI2; PMID 33455101
- CAV2 (caveolin 2): ExTRI2 (0 up, 2 down); PMID 32499481
- CBL (Cbl proto-oncogene): ExTRI2 (1 up, 1 down); PMID 17003487
- CBX3 (chromobox 3): ExTRI2; PMID 24402692
- CCN2 (cellular communication network factor 2): ExTRI2; PMID 26229009
- CD24 (CD24 molecule): ExTRI2, DoRothEA_A; PMID 20019840
- CDH1 (cadherin 1): ExTRI2, TRRUST, SIGNOR, GEREDB, NTNU Curated, DoRothEA_A (7 up, 136 down); PMID 15311212, 19581928, 20053763, 21876555, 22899291, 21796367, 20818389, 19272800 and 137 more
- CDKN1A (cyclin dependent kinase inhibitor 1A): ExTRI2, NTNU Curated, DoRothEA_A (1 up, 19 down); PMID 11585922, 15555546, 15856770, 18504427, 20952688, 19336515, 26013710, 19276370 and 6 more
- CDKN2A (cyclin dependent kinase inhibitor 2A): ExTRI2, GOA, GEREDB, NTNU Curated, DoRothEA_A (2 up, 9 down); PMID 20818389, 22290439, 17690110, 27693633, 21075310, 21129853, 30518918
- CFLAR (CASP8 and FADD like apoptosis regulator): ExTRI2; PMID 19276370
- CLCA2 (chloride channel accessory 2): ExTRI2 (0 up, 4 down); PMID 34869368
- CLDN15 (claudin 15): ExTRI2 (0 up, 3 down); PMID 32469152
- CLDN4 (claudin 4): ExTRI2, NTNU Curated (4 up, 4 down); PMID 22668877, 37427351
- CLOCK (clock circadian regulator): ExTRI2; PMID 26361389
- COL2A1 (collagen type II alpha 1 chain): ExTRI2, GEREDB; PMID 16293629, 20804746
- CPT1A (carnitine palmitoyltransferase 1A): ExTRI2; PMID 35664054
- CPT1B (carnitine palmitoyltransferase 1B): ExTRI2; PMID 23093952
- CRIM1 (cysteine rich transmembrane BMP regulator 1): ExTRI2; PMID 36254231
- CSN2 (casein beta): ExTRI2; PMID 12702582
- DBP (D-box binding PAR bZIP transcription factor): ExTRI2 (1 up, 3 down); PMID 26361389
- DCTN6 (dynactin subunit 6): ExTRI2; PMID 10825239
- DSPP (dentin sialophosphoprotein): ExTRI2, NTNU Curated (4 up, 1 down); PMID 21677079, 17890670
- EDN1 (endothelin 1): ExTRI2 (1 up, 3 down); PMID 23426781, 29745253, 26481505
- EFNA4 (ephrin A4): ExTRI2; PMID 16540516
- EP300 (EP300 lysine acetyltransferase): ExTRI2; PMID 10025406, 26565512
- EPCAM (epithelial cell adhesion molecule): ExTRI2; PMID 28192403
- ERBB2 (erb-b2 receptor tyrosine kinase 2): ExTRI2 (0 up, 3 down); PMID 20838384, 25402957
- ERBB3 (erb-b2 receptor tyrosine kinase 3): ExTRI2, TRRUST (1 up, 1 down); PMID 19051271
- EREG (epiregulin): ExTRI2 (0 up, 4 down); PMID 22056872, 33582945
- ESR1 (estrogen receptor 1): ExTRI2, TRRUST, NTNU Curated, DoRothEA_A (0 up, 16 down); PMID 22056872, 22457607, 33582945, 28901319, 28645612
- ESRP1 (epithelial splicing regulatory protein 1): ExTRI2; PMID 34342121
- ESRRA (estrogen related receptor alpha): ExTRI2; PMID 23093952
- EVX1 (even-skipped homeobox 1): ExTRI2 (0 up, 2 down); PMID 36337061
- F2R (coagulation factor II thrombin receptor): ExTRI2, TRRUST, SIGNOR (2 up, 5 down); PMID 19051271, 32647142, 30400241
- FBXL14 (F-box and leucine rich repeat protein 14): ExTRI2; PMID 19955572
- FGF23 (fibroblast growth factor 23): ExTRI2 (0 up, 2 down); PMID 30374308
- FGF8 (fibroblast growth factor 8): NTNU Curated; PMID 14713331
- FIS1 (fission, mitochondrial 1): ExTRI2; PMID 24845567
- FLG (filaggrin): ExTRI2; PMID 33713497
- FOXA1 (forkhead box A1): ExTRI2 (1 up, 7 down); PMID 27524420, 36136285
- FOXD3 (forkhead box D3): ExTRI2; PMID 25061102
- GATA3 (GATA binding protein 3): ExTRI2; PMID 25100001
- GATA6 (GATA binding protein 6): ExTRI2; PMID 32692930
- GLB1 (galactosidase beta 1): ExTRI2; PMID 24402692
- GSK3B (glycogen synthase kinase 3 beta): ExTRI2; PMID 27494849
- HLA-C (major histocompatibility complex, class I, C): ExTRI2; PMID 10825239
- HMGA2 (high mobility group AT-hook 2): ExTRI2; PMID 27876874
- HOXD10 (homeobox D10): ExTRI2 (0 up, 2 down); PMID 20843787
- HTT (huntingtin): ExTRI2; PMID 31813126
- IBSP (integrin binding sialoprotein): ExTRI2 (1 up, 1 down); PMID 15829502, 16888803
- ID1 (inhibitor of DNA binding 1): ExTRI2 (1 up, 1 down); PMID 29159326, 35897813
- ID2 (inhibitor of DNA binding 2): ExTRI2; PMID 32636757
- IFNG (interferon gamma): ExTRI2; PMID 22685315, 18663125
- IL12RB2 (interleukin 12 receptor subunit beta 2): ExTRI2; PMID 22685315
- IL2 (interleukin 2): ExTRI2; PMID 18663125
- IL6R (interleukin 6 receptor): ExTRI2, NTNU Curated (1 up, 2 down); PMID 23935104, 30158543
- ILK (integrin linked kinase): ExTRI2, TRRUST, SIGNOR (1 up, 5 down); PMID 19051271, 26693891
- IRF6 (interferon regulatory factor 6): ExTRI2; PMID 35781329
- KHDRBS1 (KH RNA binding domain containing, signal transduction associated 1): ExTRI2 (0 up, 2 down); PMID 33470057
- LIMK2 (LIM domain kinase 2): ExTRI2; PMID 30716360
- LINC-PINT (long independently transcribed non-coding RNA, p53 induced transcript): ExTRI2 (1 up, 3 down); PMID 35694846
- MAD2L1 (mitotic arrest deficient 2 like 1): ExTRI2; PMID 32337580
- MEF2C (myocyte enhancer factor 2C): ExTRI2, NTNU Curated (1 up, 1 down); PMID 9450935, 8633239
- MIR1295A (microRNA 1295a): ExTRI2 (0 up, 2 down); PMID 26460733
- MIR186 (microRNA 186): ExTRI2; PMID 28394356
- MIR206 (microRNA 206): ExTRI2; PMID 26272918
- MIR26B (microRNA 26b): ExTRI2; PMID 27027434
- MIRLET7I (microRNA let-7i): ExTRI2 (0 up, 5 down); PMID 26257063, 22407364, 23454123
- MTOR (mechanistic target of rapamycin kinase): ExTRI2 (1 up, 1 down); PMID 26360779, 22673193
- MXD1 (MAX dimerization protein 1): ExTRI2; PMID 32337580
- MYB (MYB proto-oncogene, transcription factor): ExTRI2, TRRUST, SIGNOR (1 up, 5 down); PMID 19051271, 29296814
- MYL3 (myosin light chain 3): ExTRI2; PMID 9168805
- MYOD1 (myogenic differentiation 1): ExTRI2 (0 up, 2 down); PMID 17662069, 9343420
- MYOG (myogenin): ExTRI2 (0 up, 3 down); PMID 24188104, 9168805
- NELFE (negative elongation factor complex member E): ExTRI2; PMID 27177472
- NF1 (neurofibromin 1): ExTRI2, TRRUST, SIGNOR (0 up, 5 down); PMID 19051271
- OVOL1 (ovo like transcriptional repressor 1): ExTRI2; PMID 33713497
- PAWR (pro-apoptotic WT1 regulator): ExTRI2 (0 up, 2 down); PMID 30148456
- PDK4 (pyruvate dehydrogenase kinase 4): ExTRI2; PMID 25663706
- PFDN4 (prefoldin subunit 4): ExTRI2, TRRUST, SIGNOR (0 up, 5 down); PMID 19051271
- PHOX2B (paired like homeobox 2B): ExTRI2, NTNU Curated (0 up, 2 down); PMID 23555309
- PPARA (peroxisome proliferator activated receptor alpha): ExTRI2; PMID 35664054
- PPARGC1A (PPARG coactivator 1 alpha): ExTRI2, NTNU Curated (0 up, 9 down); PMID 19345188, 23093952, 35664054, 19345181, 33764901, 36923531
- RAP1A (RAP1A, member of RAS oncogene family): ExTRI2, TRRUST, SIGNOR (0 up, 5 down); PMID 19051271
- RBL2 (RB transcriptional corepressor like 2): ExTRI2, TRRUST, SIGNOR (0 up, 5 down); PMID 19051271
- RELA (RELA proto-oncogene, NF-kB subunit): ExTRI2, GEREDB (2 up, 2 down); PMID 12553906, 28098875, 29441907, 31933724, 20943789
- RHOA (ras homolog family member A): ExTRI2 (1 up, 1 down); PMID 20843787, 24023872
- RORA (RAR related orphan receptor A): ExTRI2; PMID 35605663
- ROS1 (ROS proto-oncogene 1, receptor tyrosine kinase): ExTRI2; PMID 27669657, 29663378
- RUNX2 (RUNX family transcription factor 2): ExTRI2, TRRUST, SIGNOR, GEREDB, NTNU Curated (8 up, 18 down); PMID 21503964, 21931630, 12270142, 15030764, 30938209, 24703637, 33070258, 15030754 and 7 more
- RUNX3 (RUNX family transcription factor 3): ExTRI2; PMID 22685315
- SDHB (succinate dehydrogenase complex iron sulfur subunit B): ExTRI2; PMID 31164982
- SERPINB2 (serpin family B member 2): ExTRI2; PMID 19276370
- SFRP4 (secreted frizzled related protein 4): ExTRI2; PMID 32234721
- SFTPD (surfactant protein D): ExTRI2 (0 up, 2 down); PMID 22561461
- SHH (sonic hedgehog signaling molecule): ExTRI2, GEREDB, NTNU Curated (1 up, 4 down); PMID 20826535, 20732316
- SIK1 (salt inducible kinase 1): ExTRI2; PMID 26778753
- SMAD1 (SMAD family member 1): ExTRI2; PMID 27027434
- SOX9 (SRY-box transcription factor 9): ExTRI2 (1 up, 2 down); PMID 22532563, 23095887
- SPDEF (SAM pointed domain containing ETS transcription factor): ExTRI2; PMID 29848555
- SPP1 (secreted phosphoprotein 1): ExTRI2 (3 up, 4 down); PMID 34616033, 33070258, 37566308, 10572240, 19609939, 16888803
- SRPX (sushi repeat containing protein X-linked): ExTRI2, TRRUST, SIGNOR, DoRothEA_A (0 up, 6 down); PMID 19051271
- SUFU (SUFU negative regulator of hedgehog signaling): ExTRI2 (0 up, 2 down); PMID 29693173, 29915227
- TAGLN (transgelin): ExTRI2; PMID 16876108
- TCF3 (transcription factor 3): ExTRI2, Pavlidis2021 (0 up, 6 down); PMID 20952688, 22290439
- TGFB1 (transforming growth factor beta 1): ExTRI2 (1 up, 1 down); PMID 35182235, 33727429
- TIMP1 (TIMP metallopeptidase inhibitor 1): ExTRI2, TRRUST, GEREDB, DoRothEA_A (0 up, 5 down); PMID 19513566
- TJP1 (tight junction protein 1): ExTRI2; PMID 23845905, 29843425
- TP53 (tumor protein p53): ExTRI2, NTNU Curated (2 up, 12 down); PMID 23291986, 20400976, 26360779, 22975370, 15545268, 26013710, 33378011, 30518918 and 1 more
- TRIM29 (tripartite motif containing 29): ExTRI2; PMID 24950909
- TUSC2 (tumor suppressor 2, mitochondrial calcium regulator): ExTRI2; PMID 27661106
- UBE2I (ubiquitin conjugating enzyme E2 I): ExTRI2; PMID 23360823
- UCP1 (uncoupling protein 1): ExTRI2; PMID 23093952
- USP13 (ubiquitin specific peptidase 13): ExTRI2 (0 up, 2 down); PMID 36732432
- UTRN (utrophin): ExTRI2; PMID 24845567
- WNT3A (Wnt family member 3A): ExTRI2; PMID 29441907
- XPC (XPC complex subunit, DNA damage recognition and repair factor): ExTRI2; PMID 26565512
- ZFP36 (ZFP36 zinc finger CCCH-type): ExTRI2 (0 up, 2 down); PMID 32784485
- ZRANB1 (zinc finger RANBP2-type containing 1): ExTRI2; PMID 29748601

Targets with no sign in the literature, given a positive sign by the database's default rules (57):
- ALB (albumin): ExTRI2; PMID 25597482
- ATF4 (activating transcription factor 4): ExTRI2; PMID 21866569
- CCR7 (C-C motif chemokine receptor 7): ExTRI2; PMID 18505078
- CDO1 (cysteine dioxygenase type 1): ExTRI2; PMID 18033314
- CHRDL1 (chordin like 1): ExTRI2; PMID 37761873
- CHST11 (carbohydrate sulfotransferase 11): ExTRI2; PMID 25262113
- CLDN18 (claudin 18): ExTRI2; PMID 32469152
- CLDN7 (claudin 7): DoRothEA_A
- CREB1 (cAMP responsive element binding protein 1): ExTRI2; PMID 36744005
- CRTC2 (CREB regulated transcription coactivator 2): ExTRI2; PMID 36744005
- CTAG1A (cancer/testis antigen 1A): ExTRI2; PMID 31158427
- CXCR4 (C-X-C motif chemokine receptor 4): ExTRI2; PMID 18505078
- EVA1A (eva-1 homolog A, regulator of programmed cell death): ExTRI2; PMID 36794585
- EZH2 (enhancer of zeste 2 polycomb repressive complex 2 subunit): ExTRI2; PMID 33298158
- GADD45A (growth arrest and DNA damage inducible alpha): ExTRI2; PMID 22242143
- GATA4 (GATA binding protein 4): ExTRI2; PMID 36519469
- GDF3 (growth differentiation factor 3): ExTRI2; PMID 36474162
- GPS2 (G protein pathway suppressor 2): ExTRI2; PMID 23221346
- HAND2 (heart and neural crest derivatives expressed 2): ExTRI2; PMID 17652084
- HES4 (hes family bHLH transcription factor 4): ExTRI2; PMID 25579220
- HLA-G (major histocompatibility complex, class I, G): ExTRI2; PMID 31016793
- IKBKB (inhibitor of nuclear factor kappa B kinase subunit beta): ExTRI2; PMID 28815582
- IL31RA (interleukin 31 receptor A): ExTRI2; PMID 32528891
- IMPDH2 (inosine monophosphate dehydrogenase 2): ExTRI2; PMID 37215997
- INSR (insulin receptor): ExTRI2; PMID 34791627
- IRF9 (interferon regulatory factor 9): ExTRI2; PMID 37144865
- JPX (JPX transcript, XIST activator): ExTRI2; PMID 31941509
- KAT2B (lysine acetyltransferase 2B): ExTRI2; PMID 10025406
- KAT5 (lysine acetyltransferase 5): ExTRI2; PMID 18458078
- KDM6A (lysine demethylase 6A): ExTRI2; PMID 33298158
- KDM6B (lysine demethylase 6B): ExTRI2; PMID 33298158
- KLF17 (KLF transcription factor 17): TRRUST; PMID 24220291
- KRT8 (keratin 8): ExTRI2; PMID 23845905
- LITAF (lipopolysaccharide induced TNF factor): ExTRI2; PMID 25262113
- LRRC15 (leucine rich repeat containing 15): ExTRI2; PMID 37534184
- MAML1 (mastermind like transcriptional coactivator 1): ExTRI2; PMID 32180088
- MEIS1 (Meis homeobox 1): ExTRI2; PMID 36474162
- MIR27A (microRNA 27a): ExTRI2; PMID 29449840
- MMP21 (matrix metallopeptidase 21): ExTRI2; PMID 31016793
- MUC5AC (mucin 5AC, oligomeric mucus/gel-forming): ExTRI2; PMID 35438530
- NCOR2 (nuclear receptor corepressor 2): ExTRI2; PMID 23221346
- PPM1A (protein phosphatase, Mg2+/Mn2+ dependent 1A): ExTRI2; PMID 28120266
- PRKD1 (protein kinase D1): ExTRI2; PMID 31676574
- RAB39B (RAB39B, member RAS oncogene family): ExTRI2; PMID 22242143
- ROR2 (ROR family WNT receptor 2): ExTRI2; PMID 25262113
- SALL4 (spalt like transcription factor 4): ExTRI2; PMID 36474162
- SLC2A4 (solute carrier family 2 member 4): ExTRI2; PMID 34791627
- SP7 (Sp7 transcription factor): ExTRI2; PMID 25579220
- SRP72 (signal recognition particle 72): ExTRI2; PMID 28120266
- SYT7 (synaptotagmin 7): ExTRI2; PMID 31395502
- TBCB (tubulin folding cofactor B): ExTRI2; PMID 28120266
- TGFB2 (transforming growth factor beta 2): ExTRI2; PMID 22585995
- TGFBI (transforming growth factor beta induced): ExTRI2; PMID 27546376
- TNFSF11 (TNF superfamily member 11): ExTRI2; PMID 33058301
- TWIST2 (twist family bHLH transcription factor 2): ExTRI2; PMID 7589808
- WNT16 (Wnt family member 16): ExTRI2; PMID 33058301
- WNT3 (Wnt family member 3): ExTRI2; PMID 28337662
